One subsystem of iML1515, a genome-scale metabolic model of Escherichia coli str. K-12 substr. MG1655: 8 reactions and 2 genes.

1. NADH hydratase
   H2O + NADH => (R)-NADHX  (cytosol)
   Genes: gapA (can also be spontaneous)

2. NADHX epimerase
   Adenosine 5'-(3-{5-[(2S)-5-carbamoyl-2-hydroxy-3,4-dihydropyridin-1-yl]-5-deoxy-?-D-ribofuranosyl} dihydrogen diphosphate) <=> (R)-NADHX  (cytosol)
   Genes: nnr

3. NADPH hydratase
   H2O + NADPH => (R)-NADPHX  (cytosol)
   Genes: gapA (can also be spontaneous)

4. NADPHX epimerase
   (R)-NADPHX <=> (S)-NADPHX  (cytosol)
   Genes: nnr

5. NADPHX dehydratase
   ADP + (S)-NADPHX => AMP + H+ + NADPH + Phosphate  (cytosol)
   Genes: nnr

6. NADPH hydratase
   H2O + NADPH => (S)-NADPHX  (cytosol)
   Genes: gapA (can also be spontaneous)

7. NADH hydratase
   H2O + NADH => Adenosine 5'-(3-{5-[(2S)-5-carbamoyl-2-hydroxy-3,4-dihydropyridin-1-yl]-5-deoxy-?-D-ribofuranosyl} dihydrogen diphosphate)  (cytosol)
   Genes: gapA (can also be spontaneous)

8. NADHX dehydratase
   ADP + Adenosine 5'-(3-{5-[(2S)-5-carbamoyl-2-hydroxy-3,4-dihydropyridin-1-yl]-5-deoxy-?-D-ribofuranosyl} dihydrogen diphosphate) => AMP + H+ + NADH + Phosphate  (cytosol)
   Genes: nnr

Subsystem: Metabolite Repair